Ephrin receptor signaling pathway (genes hypomethylated in the schizophrenia patient of Twin Pair 1)
Insights into the origin of DNA methylation differences between monozygotic twins discordant for schizophrenia. Melkaye G. Melka, et al. J Mol Psychiatry. 2015;3(1):7. PMC4487197, F2

Ephrin receptor signaling pathway (genes hypomethylated in the schizophrenia patient of Twin Pair 1). The genes affected by methylation are highlighted in purple

Possible Homo sapiens genes, matched automatically to the figure's text: PXN, RGS3, SRC, ANGPT1, EGF, FGF1, APP, NGEF, KALRN, TSN, SDC2, GRB2, CDC42, RHOA, STAT3
Possible Mus musculus genes, matched automatically to the figure's text: Pxn, Rgs3, Src, ras, Angpt1, Egf, Fgf1, App, Ngef, Kalrn, Tsn, Sdc2, Grb2, Cdc42, Rhoa, Stat3
